BCKDHB (Homo sapiens): relations recorded in Comparative Toxicogenomics Database

BCKDHB is affected by 4,4'-sulfonyldiphenol [PMID 34186270]; Bisphenol B [PMID 34186270]; N(alpha)-methyl-L-tryptophan [PMID 31054353]; N-Nitrosopyrrolidine [PMID 32234424]; O-methyleugenol [PMID 32234424]; Resveratrol [PMID 23557933]; Tanshinone I [PMID 15849732]; acrylamide [PMID 32763439]; aflatoxin B1 [PMID 19770486, 21641981, 27153756, 30157460]; all-trans-retinoic acid [PMID 33167477]; aristolochic acid A [PMID 33212167]; benzo[a]pyrene [PMID 19770486, 21715664, 22316170, 26238291, 30157460, 32234424]; benzo[e]pyrene [PMID 30157460]; bisphenol A [PMID 32145629, 33376534, 34186270]; butanal [PMID 26079696]; cisplatin [PMID 24280081, 27392435]; cobalt dichloride [PMID 19376846]; copper(II) sulfate [PMID 19549813]; coumestrol [PMID 19167446]; cyclosporin A [PMID 20106945, 25562108]; doxorubicin [PMID 26873546, 29803840]; ethyl methanesulfonate [PMID 23649840]; formaldehyde [PMID 23649840]; isotretinoin [PMID 20436886]; ivermectin [PMID 32959892].
BCKDHB is affected by methapyrilene [PMID 30157460]; methyl methanesulfonate [PMID 23649840]; methylmercury chloride [PMID 28001369]; nickel atom [PMID 24768652, 25583101]; ozone [PMID 35430440]; paracetamol [PMID 29067470]; silicon dioxide [PMID 25351596, 25895662]; tunicamycin [PMID 22378314]; urethane [PMID 28818685]; valproic acid [PMID 23179753, 25979313, 27188386, 29154799].